# 1H-imidazole-4-ethanamine:oxygen oxidoreductase (deaminating) (copper-containing)
KEGG reaction R02150

## Equation
Histamine + Oxygen + H2O <=> Imidazole-4-acetaldehyde + Ammonia + Hydrogen peroxide

## Compounds
  H2O (C00001, H2O)
  Oxygen (C00007, O2)
  Ammonia (C00014, NH3)
  Hydrogen peroxide (C00027, H2O2)
  Histamine (C00388, C5H9N3)
  Imidazole-4-acetaldehyde (C05130, C5H6N2O)

## Substrate-product pairs
  Histamine / Imidazole-4-acetaldehyde (RC00062)
  Oxygen / Hydrogen peroxide (RC02755)

## Pathways
  Histidine metabolism (map00340)
  Metabolic pathways (map01100)

## Enzymes
  diamine oxidase (EC 1.4.3.22)

## Orthologs
  diamine oxidase (AOC1, ABP1, K11182): human AOC1

## Cross-references
  RHEA: 25628
